Reaction: 2,5-Diamino-6-(5'-phosphoribosylamino)-4-pyrimidineone + H2O = 5-Amino-6--5-phosphoribosylaminouracil + NH4(+)
Not balanced or not checked.

The same reaction in each source database:
- ModelSEED: H2O + 2,5-Diamino-6-(5'-phosphoribosylamino)-4-pyrimidineone = NH3 + 5-Amino-6--5-phosphoribosylaminouracil

Names: 2,5-Diamino-6-hydroxy-4-(5-phosphoribosylamino)-pyrimidine; DHPPDADHPPDA2

Source identifiers: ModelSEED rxn30309
MetaNetX MNXR189561
